Curated chemical-gene interactions, Comparative Toxicogenomics Database
Organism: Homo sapiens

The compound analog results in increased activity of protein:
- CYP19A1 (PMID 23208609)

The compound analog results in increased expression of mRNA:
- CYP19A1 (PMID 23208609)

Compound: isopropyl thioxanthone (MeSH C514852)
